A KEGG ortholog group

Pathways
  Complement and coagulation cascades (map04610)
  Pertussis (map05133)

Diseases
  Complement regulatory protein defects (H00106)

This ortholog is complement component 4 binding protein alpha.
KEGG ortholog K04002
Symbol: C4BPA

Genes in model organisms
  Homo sapiens (human): C4BPA
  Mus musculus (house mouse): C4bp, Zp3r
  Rattus norvegicus (rat): C4bpa

References
  Happonen KE et al. Complement inhibitor C4b-binding protein interacts directly with small glycoproteins of the extracellular matrix. J Immunol 182:1518-25 (2009) doi:10.4049/jimmunol.182.3.1518
